DTTP biosynthesis in Enterobacteria phage T4 (Bacteriophage T4)

Class: Pyrimidine metabolism

Member: Thymidylate synthase, gene TD, UniProt P00471, EC 2.1.1.45
  dUMP + (6R)-5,10-methylene-5,6,7,8-tetrahydrofolate = 7,8-dihydrofolate + dTMP [RHEA:12104]
